Reaction: D-glutamate (MNXM331) = 5-oxo-D-proline (MNXM3511) + H2O (WATER)
Mass and charge balanced.
Compounds:
- D-glutamate (MNXM331; chebi:29986), C5H8NO4, charge -1, SMILES [NH3+][C@H](CCC(=O)[O-])C(=O)[O-]
- 5-oxo-D-proline (MNXM3511; chebi:57948), C5H6NO3, charge -1, SMILES O=C1CC[C@H](C(=O)[O-])N1
- H2O (WATER; mnx:WATER), H2O, charge 0, SMILES [H]O[H]

The same reaction in each source database:
- KEGG: D-Glutamate <=> 5-Oxo-D-proline + H2O
- MetaCyc: D-glutamate => H2O + 5-oxo-D-proline
- Rhea: D-glutamate = 5-oxo-D-proline + H2O
- ModelSEED: D-Glutamate = H2O + 5-Oxo-D-proline

Names: D-glutamate hydro-lyase (cyclizing; 5-oxo-D-proline-forming); 5-oxo-D-proline-forming); D-Glutamate hydro-lyase (cyclizing); D-glutamate cyclase; D-glutamate hydro-lyase (cyclizing; D-glutamate hydro-lyase (cyclizing); D-glutamate hydro-lyase (cyclizing, 5-oxo-D-proline-forming); R01583
EC numbers: 4.2.1.48 (D-glutamate cyclase)
Source identifiers: KEGG R01583, MetaCyc D-GLUTAMATE-CYCLASE-RXN, Rhea 22360, ModelSEED rxn01157
MetaNetX MNXR107067
